Pathway figure: Overview of Cdc5 functions in key cell cycle pathways
Paper: Functions and regulation of the Polo-like kinase Cdc5 in the absence and presence of DNA damage. Vladimir V. Botchkarev, et al. Curr Genet. 2018 Feb;64(1):87-96. PMC6249032, F2
Candidate Homo sapiens genes, from OCR of the figure and alias matching: CIB2, CDK1, CDC42, NET1
Candidate Mus musculus genes, from OCR of the figure and alias matching: Hsl1, Cib2, Esp1, Cdk1, Cdc42, Net1

Caption: A) To initiate mitotic entry, Cdc5 promotes expression of mitotic cyclin Clb2 and inactivates Swe1 kinase. Swe1 phosphorylates Cdk1 and prevents Cdk1 from interacting with Clb2. At G2/M, Swe1 gets phosphorylated by Cdc5. Hsl1/7 are required for efficient phosphorylation of Swe1 by Cdc5. This phosphorylation of Swe1 targets it for degradation. Mih1 dephosphorylates Cdk1 and allows Cdk1 to bind Clb2 and trigger entry into mitosis.B) In metaphase, Cdc5 phosphorylates cohesin kleisin subunit Scc1. This phosphorylation is antagonized by PP2ACdc55, which is down-regulated by Esp1 once the spindle assembly checkpoint (SAC) () has been satisfied. Esp1 cleaves phosphorylated Scc1, allowing sister chromatid separation.C) Mitotic exit in budding yeast is driven by Cdc14 phosphatase, which antagonizes Cdk1 activity. Prior to anaphase, Cdc14 is sequestered in the nucleolus, spatially separated from its nuclear and cytoplasmic substrates, by anchoring protein Net1/Cfi1. In early anaphase, phosphorylation of Net1/Cfi1 by Cdk1 and Cdc5 triggers the release of Cdc14 to the nucleus (FEAR). FEAR is also controlled by other components including Esp1, Slk19, and Spo12. The second mitotic exit pathway, the MEN, is triggered in the cytoplasm by the Tem1 GTPase, which is negatively regulated by the Bfa1/Bub2 GAP and positively regulated by the Lte1 GEF. When Cdc14 is released from the nucleus by FEAR, it triggers the release of Cdc5 from the nucleus to the cytoplasm. In the cytoplasm, Cdc5 activates the MEN by phosphorylating the Bfa1/Bub2 and Cdc15. MEN promotes the release of Cdc14 from the nucleus to the cytoplasm, further driving mitotic exit.D) Cdc5 controls multiple aspects of cytokinesis. Cdc5 phosphorylates Rho1 GEFs Tus1 and Rom2, which promotes contractile actin ring (CAR) assembly. Cdc5 promotes the recruitment of F-BAR protein Hof1 to the bud neck to trigger CAR contraction. Cdc5 also promotes cell separation by inhibiting Cdc42 and regulates the cell size at the bud neck by preventing Sec4 from interacting with its effector protein Sec15.
